MNXR111579: flavanone,2-oxoglutarate:oxygen oxidoreductase (3-hydroxylating)

Reaction: garbanzol (MNXM1368659) + CO2 (MNXM13) + succinate (MNXM25) = 2-oxoglutarate (MNXM1368744) + (2S)-liquiritigenin (MNXM1370925) + O2 (MNXM735438)
Mass and charge balanced.
EC numbers: 1.14.11.9 (flavanone 3-dioxygenase)

The same reaction in each source database:
- KEGG R07996 (flavanone,2-oxoglutarate:oxygen oxidoreductase (3-hydroxylating)): Liquiritigenin + 2-Oxoglutarate + Oxygen <=> Garbanzol + Succinate + CO2
- ModelSEED rxn07786 (flavanone,2-oxoglutarate:oxygen oxidoreductase (3-hydroxylating); R07996): O2 + 2-Oxoglutarate + Liquiritigenin = CO2 + Succinate + Garbanzol
